EC 2.4.1.5: dextransucrase (BRENDA) (part 4 of 9)
Reaction: Sucrose + [(1->6)-alpha-D-glucosyl]n = D-fructose + [(1->6)-alpha-D-glucosyl]n+1
pH optimum in Leuconostoc mesenteroides: 5.5 [Bailey 1957, Ghai 2015]; 5 [Rhee 1991, Florez Guzman 2018]; 5-5.5 [Miller 1986a, Naessens 2005]; 5.2 (free and immobilized) [Kaboli 1980]; 6 [Kobayashi 1980]; 5.5 (enzyme N) [Kobayashi 1976]; 6 (enzyme I) [Kobayashi 1976]; 5.2 [Kobayashi 1986b, Yokoyama 1985, Monchois 1997, Kang 2008, Robyt 2008, Nam 2009, Seo 2009, Honorato 2009, Ryu 2010, Diez-Municio 2012]; 5.5-6.9 (enzyme II) [Kobayashi 1975]; 6.3-6.5 (enzyme I) [Kobayashi 1975]; 5.4 (assay at) [Erhardt 2008a, Purama 2008a, Iliev 2008, Zhang 2009a, Purama 2010]; 5.2 (cellobio-oligosaccharides synthesis) [Kim 2008]; 5.2 (assay at) [Nam 2008, Eom 2007, Olvera 2007, Kim 2009a, Vettori 2012, Nihira 2011, Kang 2013, Irague 2013]; 7.4-8.1 (assay at) [Zhang 2008]; 5 (soluble and immobilized enzyme) [Ul Qader 2007]; 5.4 (native and recombinant enzyme) [Yalin 2008]; 5.4 [Purama 2009, Zhang 2013, Wang 2017]; 4.5 (wild-type enzyme) [Siddiqui 2013]; 5 (mutant enzyme) [Siddiqui 2013]
pH range in Leuconostoc mesenteroides: 5-7 (about 40% of maximal activity at pH 5.0 and pH 7.0) [Kobayashi 1980]; 3-8 [Yalin 2008]; 4.6-5.6 (measurement range, 85% of maximal activity at pH 4.6) [Purama 2009]; 5-6.4 (highly reduced activity below pH 5.0 and above pH 6.4) [Ryu 2010]; no enzyme activity at neutral pH by the wild-type strain [Siddiqui 2013]; 4-7.5 (mutant enzyme, maximal activity at pH 5.0, 25% of maximal activity at pH 4.0, and 7.5% of maximal activity at pH 7.5) [Siddiqui 2013]; 4-7.5 (activity profile, overview) [Ghai 2015]; 4-7 (pH 4.0: 49% of maximal activity, pH 7.0: 25% of maximal activity) [Florez Guzman 2018]
Temperature optimum in Leuconostoc mesenteroides: 29 °C [Bailey 1957]; 30 °C (below) [Rhee 1991]; 30 °C (free and immobilized) [Kaboli 1980]; 30 °C [Kobayashi 1980, Kobayashi 1986b, Monchois 1997, Naessens 2005, Majumder 2007, Kang 2008, Purama 2009, Diez-Municio 2012, Florez Guzman 2018]; 35 °C (enyme N) [Kobayashi 1976]; 40-45 °C (enzyme I) [Kobayashi 1976]; 35 °C (enzyme I is stable for 10 min) [Kobayashi 1975]; 35-40 °C (enzyme II) [Kobayashi 1975]; 45 °C (enzyme I) [Kobayashi 1975]; 30 °C (B-1375 enzyme with dextran) [Yokoyama 1985]; 35 °C (B-1416 enzyme with and without dextran, B-1375 enzyme without dextran) [Yokoyama 1985]; 35 °C [Chellapandian 1998]; 30 °C (assay at) [Erhardt 2008a, Purama 2008a, Iliev 2008, Olvera 2007, Honorato 2009, Vettori 2012, Purama 2010]; 30 °C (cellobio-oligosaccharides synthesis) [Kim 2008]; 28 °C (assay at) [Nam 2008, Kim 2009a, Nam 2009, Seo 2009, Ryu 2010, Kang 2013]; 25 °C (assay at) [Zhang 2008, Zhang 2009a, Nihira 2011, Zhang 2013, Irague 2013]; 35 °C (soluble and immobilized enzyme) [Ul Qader 2007]; 30 °C (recombinant enzyme) [Yalin 2008]; 40 °C (native enzyme) [Yalin 2008]; 23 °C (assay at) [Robyt 2008]; 28 assay at [Kim 2009b]; 25 assay at [Zhang 2009b]; 30 °C (wild-type enzyme) [Siddiqui 2013]; 35 °C (mutant enzyme) [Siddiqui 2013]; 45 °C [Ghai 2015]; 25 °C [Wang 2017]
Temperature range in Leuconostoc mesenteroides: 8-36 °C (8°C: 22% of activity maximum, 36°C: 30% of activity maximum) [Bailey 1957]; 20-40 °C (20°C: about 60% of maximal activity, 40°C: about 50% of maximal activity) [Kobayashi 1980]; 37-51 °C (80% of activity maximum at 37°C and 51°C) [Kobayashi 1975]; 20-50 °C [Kim 2008]; 15-30 °C (62% of maximal activity at 15°C) [Kang 2008]; 22-30 °C (measurement range) [Purama 2009]; 5-45 °C (mutant enzyme, activity range) [Siddiqui 2013]; 15-40 °C (wild-type enzyme, activity range) [Siddiqui 2013]
pI in Leuconostoc mesenteroides: 4.1 [Naessens 2005]; 4.5 (DsrP, sequence calculation) [Olvera 2007]; 4.2 (calculation from sequence) [Florez Guzman 2018]
pH stability in Leuconostoc mesenteroides: 4 (B-512(F) enzyme unstable, Sikhae enzyme more stable) [Rhee 1991]; 5-6.5 (stability optimum, free enzyme) [Kaboli 1980]; 5.2 (stability optimum, immobilized enzyme) [Kaboli 1980]; 6-9 (4°C, stable at 4°C for 24 h, 4 mg/ml dextrans) [Kobayashi 1980]; 7-9 (4°C, stable for 24 h, without dextran in solution) [Kobayashi 1980]; 5.5 (4°C, 24 h, enzyme N is stable) [Kobayashi 1976]; 6 (4°C, 24 h, enzyme I is stable) [Kobayashi 1976]; 4.6-7.2 (4°C, 24 h, 50% loss of activity at pH 4.6 and 7.2, enzyme II) [Kobayashi 1975]; 4.7-8.5 (4°C, 24 h, 50% loss of activity at pH 4.7 and 8.5, enzyme I) [Kobayashi 1975]; 5.3-5.8 (4°C, 24 h, enzyme II stable) [Kobayashi 1975]; 6.2-6.9 (4°C, 24 h, enzyme I stable) [Kobayashi 1975]; 5.2-8.5 (4°C, 0.1% bovine serum albumin, stable for 24 h, rapid inactivation below pH 5.0) [Yokoyama 1985]; 5.4 (30°C, native enzyme loses 90% of its inital activity in only 2 h) [Gomez de Segura 2004]; 4-5 (purified recombinant enzyme, quite stable) [Yalin 2008]; 5-6 (80% remaining activity, rapid decrease outside this range) [Kang 2008]; 5 6 partially purified recombinant wild-type DSRBCB4, stable with above 80% of maximal activity [Kim 2009b]; 5 6.4 partially purified recombinant fusion enzyme DXSR, stable with above 80% of maximal activity [Kim 2009b]; 4.5-5.5 (the crude enzyme is stable at 30 °C for 30 h at pH ranging from 4.5 to 5.5, partially purified enzyme is stable in non-fermented cashew apple juice at pH 5.0 for 96 h at 30 °C, overview) [Honorato 2009]
Thermal stability in Leuconostoc mesenteroides: stability of immobilized enzyme [Kaboli 1980]; 40 °C (10 min, 80% loss of activity without dextran, 30% loss of activity with addition of dextran) [Kobayashi 1980]; 35 °C (10 min, enzyme I and N stable) [Kobayashi 1976]; 35 °C (10 min, enzyme I stable) [Kobayashi 1975]; 45 °C (10 min, 80% loss of activity, enzyme I) [Kobayashi 1975]; 35 °C (B-1375 enzyme stable) [Yokoyama 1985]; 40 °C (B-1416 enzyme is stable up to) [Yokoyama 1985]; 35 °C (half-life: 137 min) [Chellapandian 1998]; 30 °C (pH 5.4, native enzyme loses 90% of its inital activity in only 2 h, immobilization on Eupergit C 250L significantly stabilizes dextransucrase. Despite a fast partial inactivation in the first 2 h, the enzyme immobilized on Eupergit C 250L maintains more than 40% of the initial activity over the following 2 days, the enzyme immobilized on Eupergit C maintains about 15% of the initial activity after 1 day) [Gomez de Segura 2004]; 25 °C (immobilized enzyme, 60 min, maximally stable) [Ul Qader 2007]; 45 °C (40 min, recombinant strains, inactivation) [Iliev 2008]; 4-60 °C (the native DsrX shows higher stability than the recombinant DsrX at the temperature range from 4°C to 60°C for 2 h, native enzyme shows 84% remaining activity at 40°C after 2 h, while recombinant enzyme shows only 3.1%) [Yalin 2008]; 30 °C (the crude enzyme is stable at 30 °C for 30 h at pH ranging from 4.5 to 5.5, partially purified enzyme is stable in non-fermented cashew apple juice at pH 5.0 for 96 h at 30 °C, overview) [Honorato 2009]; 30 °C (240 min, crude enzyme, loss of 26% activity) [Qader 2008]; 40 °C (240 min, crude enzyme, loss of 86% activity) [Qader 2008]; 50 °C (240 min, crude enzyme, inactivation) [Qader 2008]; 10-30 °C (purified enzyme, stable at, rapid loss of activity above. Loss of 65% activity within 20 h at 30°C without added stabilizer, in presence of Tween 80 the enzyme loses only 8% activity. Loss of 92% activity at 30°C within 4 days) [Purama 2010]; 10-60 °C (purified isozyme 1, thermostable at) [Ghai 2015]; 10-60 °C (purified isozyme 3, thermostable at) [Ghai 2015]; 10-50 °C (purified isozyme 2, thermostable at) [Ghai 2015]; 3 °C (about 25% loss of activity after 20 min, about 45% loss of activity after 45 min, about 55% loss of activity after 80 min) [Florez Guzman 2018]; 10 °C (about 35% loss of activity after 20 min, about 35% loss of activity after 45 min, about 40% loss of activity after 80 min) [Florez Guzman 2018]; 57 °C (80 min, stable) [Florez Guzman 2018]
Thermal stability in Leuconostoc mesenteroides: the percentage of thermal stability in ultrasound-treated dextransucrase is increased, while the rate of deactivation is decreased. The degree of thermal inactivation is inversely proportional to the dextransucrase concentration [Lan 2020]
Stability in Leuconostoc mesenteroides: dextran T10 stabilizes [Miller 1986c]; Ca2+ significantly stabilizes the soluble enzyme [Kaboli 1980]; maximal stabilization of soluble enzyme by 5 mM Ca2+ [Kobayashi 1976]; stability is significantly increased by 33% glycerol and 0.1% bovine serum albumin [Kobayashi 1986b]; the best conditions for the enzyme are 50% v/v dimethyl sulfoxide and immobilization in alginate beads [Alcalde 1998]; native enzyme loses 90% of its inital activity in only 2 h at pH 5.4, 30°C, immobilization on Eupergit C 250L significantly stabilizes dextransucrase. Despite a fast partial inactivation in the first 2 h, the enzyme immobilized on Eupergit C 250L maintains more than 40% of the initial activity over the following 2 days, the enzyme immobilized on Eupergit C maintains about 15% of the initial activity after 1 day [Gomez de Segura 2004]; the enzyme can be stabilized by high-molecular-weight dextran, polyethyleneglycol or nonionic detergents such as Tween 80 [Majumder 2007]; Ca2+ stabilizes the enzyme [Qader 2008]; enzyme deactivation follows first order rate kinetics [Purama 2010]; glutaraldehyde does not support the stability, rather it inhibits the enzyme activity, also glycerol, PEG 8000, and dextran (500 kDa) do not stabilize the enzyme [Purama 2010]; Tween 80 stabilizes the purified enzyme, maximally at 30°C [Purama 2010]
Storage in Leuconostoc mesenteroides: storage stability decreased by addition of dextranase [Rhee 1991]; 4°C, pH 6.0-9.0, 4 mg/ml dextran, 24 h stable, without dextran the stable range is narrowed to pH 7.0-9.0 [Kobayashi 1980]; in a deep-freezer, 33% glycerol, 0.1% bovine serum albumin, less than 20% loss of activity after several months [Kobayashi 1986b]; 4°C, 0.1% bovine serum albumin, pH 5.2-8.5, stable for 24 h [Yokoyama 1985]; on standing at 4°C for 30 days the native enzyme is dissociated into three inactive proteins [Kim 1996]; -20°C, purified enzyme, loss of 25% activity within 14 days at 30C [Purama 2010]; 4°C, purified enzyme, loss of 92% activity within 4 days at 30°C [Purama 2010]
Organic solvents in Leuconostoc mesenteroides: dimethyl sulfoxide (the best conditions for the enzyme are 50% v/v dimethyl sulfoxide and immobilization in alginate beads) [Alcalde 1998]
Cloning in Leuconostoc mesenteroides: expression in the industrially relevant lactic acid bacterium Lactococcus lactis [Neubauer 2003]; expression in Escherichia coli [Park 2001, Monchois 1997]; expression in Escherichia coli. Native enzyme produces mainly 6-linked glucopyranosylresidues, while Escherichia coli recombinant enzyme produces a glucan consisting of 70% 6-linked glucopyranosyl residues and 15% 3,6-glucopyranosyl residues [Funane 2005]; truncated forms of dsrE are cloned and expressed in Escherichia coli. The catalytic domain CD1 is specific for the synthesis of alpha-1,6 glucosidic bonds and CD2 only catalyzes the formation of alpha-1,2 linkage [Fabre 2005]; DSR-S protein is fused to a thioredoxin tag at the N-terminal extremity, and a 6*His tag at the C-terminal end and expressed in Escherichia coli [Moulis 2006a]; recombinantly produced in Bacillus megaterium and exported into the growth medium. For this purpose a plasmid-based xylose-inducible gene expression system is optimized via introduction of a multiple cloning site and an encoded optimal Bacillus megaterium ribosome binding site [Malten 2005]; expressed in Bacillus megaterium strain MS941 and strain WH320. At high cell density conditions and low growth rates MS941, in contrast to WH320, does not maintain a vegetative growth which is essential for the expression of the foreign dsrS gene by using the xylA promoter. It is conceivable that applications of a promoter which is highly active under nutrient-limited cultivation conditions is necessary, at least for MS941, for the overexpression of recombinant genes in such Bacillus megaterium fed-batch cultivation process [Wang 2006]; gene DSRB742, expression of wild-type and DRN1-DRN4 mutant enzymes in Escherichia coli strain BL21(DE3), subcloning in Escherichia coli strain DH5alpha [Nam 2008]; gene dexYG, DNA and amino acid sequence determination and analysis, expression in Escherichia coli strain BL21(DE3) [Zhang 2008]; expression of thioredoxin-His-tagged wild-type and trunacted mutant C-terminal domain GBD-7 [Suwannarangsee 2007]; expression of the His-tagged enzyme from strain B-512F in Escherichia coli [Majumder 2007]; genes HJ-S7 and HJ-S13, DNA and amino acid sequence determination and analysis, sequence comparison, phylogenetic tree [Eom 2007]; gene dsrX, DNA and amino acid sequence determination and analysis, cloning in Escherichia coli strain DH5alpha, expressed as a N-terminal His6-tagged protein Escherichia coli strain BL21(DE3), optimization of the recombinant expression system [Yalin 2008]
Cloning in Leuconostoc mesenteroides: gene dsrBCB4, DNA and amino acid sequence determination and analysis, sequence comparisons, expression of wild-type and mutant enzymes in Escherichia coli strain BL21(DE3) [Kang 2008]; gene dsrP, DNA and amino acid sequence determination and analysis, the enzyme sequence possess seven repeat units in the N-terminal region as well as five cell wall binding repeats in the C-terminal region, expression in Escherichia coli [Olvera 2007]; gene dexYG, lactose-inducible expresssion of the enzyme in Escherichia coli strain BL21(DE3). Method optimization, highest activity at 25°C and 1% lactose, overview [Zhang 2009a]; expression of the truncated mutant enzyme, B-512FMC dextransucrase, in Escherichia coli [Robyt 2008]; expression of wild-type enzyme DSRBCB4 and of mutant fusion enzyme of dextransucrase and dextranase, DXSR, in Escherichia coli [Kim 2009b]; gene dexYG, expression in Escherichia coli strain BL21(DE3) [Zhang 2009b]; gene dsxr, the recombinant chimeric dsxr encodes dextranase-dextransucrase, DXSR, is sequentially composed of the dextransucrase-encoding gene dsrBCB4 and the gene dex2, encoding the dextranase from Arthrobacter oxidans, UniProt ID A9UKG4, expression in Escherichia coli strain BL21(DE3)pLysS [Ryu 2010]; gene dsrE563, DNA and amino acid sequence determination and analysis, recombinant expression of wild-type and mutant enzymes in Escherichia coli strain BL21(DE3)pLysS using expression vector pRSETC [Kang 2013]; recombinant enzyme expression in Escherichia coli strain BL21 (DE3)/pET28-dexYG [Zhang 2013]; gene dsrS, sequence comparisons and phylogenetic analysis, recombinant expression of His-tagged wild-type and mutant enzymes in Escherichia coli strain BL21 AI [Irague 2013]; the recombinant wild-type enzyme and mutant proteins are expressed from Escherichia coli BL21 star (DE3) [Wang 2017]
Purification in Leuconostoc mesenteroides: NRRL B-512(F) [Rhee 1991, Miller 1986a, Kaboli 1980, Kobayashi 1980, Kobayashi 1986b]; partial [Rhee 1991]; Sikhae [Rhee 1991]; 2 forms: MW 177000 and MW 158000 [Miller 1986a]; 2 forms: I and II [Neubauer 2003, Kobayashi 1975]; multiple forms: I, II and III [Kobayashi 1980]; 2 forms: I and N, enzyme I is gradually converted into enzyme N upon ageing, conversion is stimulated in the presence of NaCl [Kobayashi 1976]; NRRL B-1299 [Kobayashi 1976, Kobayashi 1975]; IAM 1046 [Suzuki 1975]; dextransucrase II [Kobayashi 1986b]; B-1375 [Yokoyama 1985]; B-1416 [Yokoyama 1985]; recombinant enzyme [Park 2001]; recombinant [Kang 2003]; native enzyme 61fold from strain NRRL B-640 by repeated polyethylene glycol fractionation and gel filtration [Purama 2008a]; native enzyme from strain nRRL-B 640 by polyethylene glycol fractionation and gel filtration, with 23-40fold purification by 10% w/v PEG 1500 and 35-60fold of total purification, method optimization, overview [Purama 2008a]; recombinant wild-type and DRN1-DRN4 mutant enzymes from Escherichia coli by nickel affinity chromatography [Nam 2008]; recombinant thioredoxin-His-tagged wild-type and truncated mutant C-terminal domain GBD-7 about 6fold by nickel affinity chromatography [Suwannarangsee 2007]; recombinant His-tagged enzyme from Escherichia coli by metal affinity chromatography. Various methods such as precipitation by ammonium sulphate, ethanol, or polyethylene glycol, phase partitioning, ultrafiltration and chromatography are used to purify the enzyme, detailed overview. Purification of dextransucrase is rendered difficult by the presence of viscous dextran in the medium [Majumder 2007]; native enzyme partially from strain PCSIR-4 2.5fold by ethanol [Ul Qader 2007]; native enzyme partially by ammonium sulfate fractionation and dialysis, recombinant N-terminally His6-tagged DsrX from Escherichia coli strain BL21(DE3) by nickel affinity chromatography [Yalin 2008]; recombinant His-tagged wild-type and mutant enzymes about 6fold from Escherichia coli strain BL21(DE3) by nickel affinity chromatography [Kang 2008]; wild-type native DsrP and DsrE from strains IBT-PQ and NRRL B-1299 [Olvera 2007]; recombinant wild-type DSRBCB4 and mutant fusion enzyme DXSR, partially from Escherichia coli by anion exchange chromatography and ultrafiltration [Kim 2009b]; wild-type and mutant extracellular enzymes 11.35fold and 10.27fold, respectively, by PEG 4000 fractionation [Siddiqui 2013]
Purification in Leuconostoc mesenteroides: native enzyme by PEG 1500 fractionation [Purama 2010]; recombinant wild-type and mutant enzymes from Escherichia coli strain BL21(DE3)pLysS by anion exchange and hydrophobic interaction chromatography [Kang 2013]; recombinant His-tagged wild-type and mutant enzymes from Escherichia coli strain BL21 AI by nickel affinity chromatography [Irague 2013]; native extracellular enzyme isozyme DS-III 8.55fold by ammonium sulfate fractionation, dialysis, and anion exchange chromatography [Ghai 2015]; native extracellular isozyme DS-I 6.02fold by ammonium sulfate fractionation, dialysis, and anion exchange chromatography [Ghai 2015]; native extracellular isozyme DS-II 5.95fold by ammonium sulfate fractionation, dialysis, and anion exchange chromatography [Ghai 2015]; purified using a methodology which combines the immobilization of the enzyme in the produced biopolymer dextran, followed by a concentration step by ultrafiltration, using a membrane with a pore size of 300 kDa and subsequent hydrolysis of dextran by action of a dextranase and finally enzyme purification by anion exchange chromatography. The obtained enzyme has a purification factor of 118 and a yield of 26% from the initial extract [Florez Guzman 2018]
Application in Leuconostoc mesenteroides: medicine (industrial production of dextrans, that have important medical application in the production of fine chemicals such as plasma substitutes and Sephadex) [Neubauer 2003]; nutrition (industrial production of dextrans, that find use for texture improvement in the food industry, e.g. milk drinks, yogurts and ice cream) [Neubauer 2003]; synthesis (enzymatic synthesis of salicin prodrugs by the reaction of cyclomaltodextrin glucanyltransferase from Bacillus macerans with cyclomaltohexaose and salicyl alcohol which gives a salicin as a major product and the reaction of Leuconostoc mesenteroides B-742CB dextransucrase with sucrose and salicyl alcohol which gives a isosalicin as the major product) [Yoon 2004]; nutrition (production of controlled molecular weight isomaltooligosaccharides and oligodextrans from sucrose using the combined activity of a dextransucrase, EC 2.4.1.5, from Leuconostoc mesenteroides and endodextranase, EC 3.2.1.11, from Penicillium lilacinum. Higher substrate and dextranase concentrations give rise to products with lower molecular sizes and a dextransucrase/dextranase ratio of 1:1 or 1:2 appears to produce a polymer with a molecular weight which is desirable for prebiotic use) [Goulas 2004]; nutrition (immobilisation of dextransucrase from Leuconostoc mesenteroides NRRL B-512F in alginate is optimised for applications in a fluidised bed reactor with high concentrated sugar solutions, in order to allow a continuous formation of defined oligosaccharides as prebiotic isomalto-oligosaccharides) [Berensmeier 2004]; synthesis (the use of cashew apple juice as substrate is an interesting alternative to grow Leconostoc mesenteroides and to produce dextransucrase. High enzyme activities are obtained even when the substrate is used without yeast extract or phosphate addition) [Chagas 2007]; synthesis (potential use of the enzyme in production of glucooligosaccharides containing alpha(1,2) bonds for the dermocosmetic industry) [de Segura 2006]; synthesis (production of dextran) [Naessens 2005]; synthesis (engineered enzyme variants are capable to produce isomalto-oligosaccharides and dextrans of controlled molecular weight of about 10-40 kDa in a one-step process, overview) [Moulis 2008]; biotechnology (potential application of the C-terminal enzyme domain GBD-7 as an affinity tag onto cheap resins like for rapid purification of dextrans) [Suwannarangsee 2007]; synthesis (the enzyme is usable in the production of isomaltooligosaccharide, a promising dietary component with prebiotic effect, the long-chain IMOs are preferred to short chain ones owing to the longer persistence in the colon, optimization of synthesis of long-chain IMOs, overview) [Lee 2008]

References:
[Bailey 1957] Bailey, R.W.; Barker, S.A.; Bourne, E.J.; Stacey, M. Immunopolysaccharides. Part VI. The isolation and properties of the dextransucrase of Betacoccus arabinosaceous (1957), J. Chem. Soc., 1957, 3530-3536.
[Rhee 1991] Rhee, S.H.; Lee, C.H. Properties of dextransucrase from Leuconostoc mesenteroides (1991), J. Microbiol. Biotechnol., 1, 176-181.
[Miller 1986a] Miller, A.W.; Eklund, S.H.; Robyt, J.F. Milligram to gram scale purification and characterization of dextransucrase from Leuconostoc mesenteroides NRRL B-512F (1986), Carbohydr. Res., 147, 119-133.
[Neubauer 2003] Neubauer, H.; Bauche, A.; Mollet, B. Molecular characterization and expression analysis of the dextransucrase DsrD of Leuconostoc mesenteroides Lcc4 in homologous and heterologous Lactococcus lactis cultures (2003), Microbiology, 149, 973-982.
[Miller 1986c] Miller, A.W.; Robyt, J.F. Inhibition of dextransucrase by Zn2+, Ni2+, Co2+, and Tris(hydroxymethyl)aminomethane (Tris) (1986), Arch. Biochem. Biophys., 248, 579-586.
[Kaboli 1980] Kaboli, H.; Reilly, P.J. Immobilization and properties of Leuconostoc mesenteroides dextransucrase (1980), Biotechnol. Bioeng., 22, 1055-1069.
[Kobayashi 1980] Kobayashi, M.; Matsuda, K. Characterization of the multiple forms and main component of dextransucrase from Leuconostoc mesenteroides NRRL B-512F (1980), Biochim. Biophys. Acta, 614, 46-62.
[Kobayashi 1976] Kobayashi, M.; Matsuda, K. Purification and properties of the extracellular dextransucrase from Leuconostoc mesenteroides NRRL B-1299 (1976), J. Biochem., 79, 1301-1308.
[Suzuki 1975] Suzuki, D.; Kobayashi, T. Purification of dextransucrase and branching factor in dextran synthesis (1975), Agric. Biol. Chem., 39, 557-558.
[Kobayashi 1986b] Kobayashi, M.; Mihara, K.; Matsuda, K. Dextransucrase from Leuconostoc mesenteroides NRRL B-512F: Characterization of the enzyme bound to Sephadex gel (1986), Agric. Biol. Chem., 50, 551-556.
[Kobayashi 1975] Kobayashi, M.; Matsuda, K. Purification and characterization of two activities of the intracellular dextransucrase from Leuconostoc mesenteroides NRRL B-1299 (1975), Biochim. Biophys. Acta, 397, 69-79.
[Yokoyama 1985] Yokoyama, I.; Kobayashi, M.; Matsuda, K. Purification of the dimeric form of dextransucrase from Leuconostoc mesenteroides strains NRRL B-146 and B-1375 (1985), Agric. Biol. Chem., 49, 1385-1391.
[Kim 1996] Kim, D.; Robyt, J.F. Properties and uses of dextransucrases elaborated by a new class of Leuconostoc mesenteroides mutants (1996), Prog. Biotechnol., 12, 125-144.
[Alcalde 1998] Alcalde, M.; Plou, F.J.; Martin, M.T.; Remaud, M.; Monsan, P.; Ballesteros, A. Stability in the presence of organic solvents of dextransucrase from Leuconostoc mesenteroides NRRL B-512F immobilized in calcium-alginate beads (1998), Prog. Biotechnol., 15, 535-540.
[Park 2001] Park, M.R.; Ryu, H.J.; Kim, D.; Choe, J.Y.; Robyt, J.F. Characterization of Leuconostoc mesenteroides B-742CB dextransucrase expressed in Escherichia coli (2001), J. Microbiol. Biotechnol., 11, 628-635.
[Chellapandian 1998] Chellapandian, M.; Larios, C.; Sanchez-Gonzalez, M.; Lopez-Munguia, A. Production and properties of a dextransucrase from Leuconostoc mesenteroides IBT-PQ isolated from 'pulque', a traditional Aztec alcoholic beverage (1998), J. Ind. Microbiol. Biotechnol., 21, 51-56.
[Monchois 1997] Monchois, V.; Remaud-Simeon, M.; Russell, R.R.B.; Monsan, P.; Willemot, R.M. Characterization of Leuconostoc mesenteroides NRRL B-512F dextransucrase (DSRS) and identification of amino-acid residues playing a key role in enzyme activity (1997), Appl. Microbiol. Biotechnol., 48, 465-472.
[Gomez de Segura 2004] Gomez de Segura, A.; Alcalde, M.; Yates, M.; Rojas-Cervantes, M.L.; Lopez-Cortes, N.; Ballesteros, A.; Plou, F.J. Immobilization of dextransucrase from Leuconostoc mesenteroides NRRL B-512F on Eupergit C supports (2004), Biotechnol. Prog., 20, 1414-1420.
[Yoon 2004] Yoon, S.H.; Bruce Fulton, D.; Robyt, J.F. Enzymatic synthesis of two salicin analogues by reaction of salicyl alcohol with Bacillus macerans cyclomaltodextrin glucanyltransferase and Leuconostoc mesenteroides B-742CB dextransucrase (2004), Carbohydr. Res., 339, 1517-1529.
[Goulas 2004] Goulas, A.K.; Fisher, D.A.; Grimble, G.K.; Grandison, A.S.; Rastall, R.A. Synthesis of isomaltooligosaccharides and oligodextrans by the combined use of dextransucrase and dextranase (2004), Enzyme Microb. Technol., 35, 327-338.
[Funane 2005] Funane, K.; Ishii, T.; Ono, H.; Kobayashi, M. Changes in linkage pattern of glucan products induced by substitution of Lys residues in the dextransucrase (2005), FEBS Lett., 579, 4739-4745.
[Fabre 2005] Fabre, E.; Bozonnet, S.; Arcache, A.; Willemot, R.M.; Vignon, M.; Monsan, P.; Remaud-Simeon, M. Role of the two catalytic domains of DSR-E dextransucrase and their involvement in the formation of highly alpha-1,2 branched dextran (2005), J. Bacteriol., 187, 296-303.
[Berensmeier 2004] Berensmeier, S.; Ergezinger, M.; Bohnet, M.; Buchholz, K. Design of immobilised dextransucrase for fluidised bed application (2004), J. Biotechnol., 114, 255-267.
[Kang 2003] Kang, H.K.; Seo, E.S.; Robyt, J.F.; Kim, D. Directed evolution of a dextransucrase for increased constitutive activity and the synthesis of a highly branched dextran (2003), J. Mol. Catal. B, 26, 167-176.
[Chagas 2007] Chagas, C.M.; Honorato, T.L.; Pinto, G.A.; Maia, G.A.; Rodrigues, S. Dextransucrase production using cashew apple juice as substrate: effect of phosphate and yeast extract addition (2007), Bioprocess Biosyst. Eng., 30, 207-215.
[Moulis 2006a] Moulis, C.; Arcache, A.; Escalier, P.C.; Rinaudo, M.; Monsan, P.; Remaud-Simeon, M.; Potocki-Veronese, G. High-level production and purification of a fully active recombinant dextransucrase from Leuconostoc mesenteroides NRRL B-512F (2006), FEMS Microbiol. Lett., 261, 203-210.
[de Segura 2006] de Segura, A.G.; Alcalde, M.; Bernabe, M.; Ballesteros, A.; Plou, F.J. Synthesis of methyl alpha-D-glucooligosaccharides by entrapped dextransucrase from Leuconostoc mesenteroides B-1299 (2006), J. Biotechnol., 124, 439-445.
[Naessens 2005] Naessens, M.; Cerdobbel, A.; Soetaert, W.; Vandamme, E.J. Leuconostoc dextransucrase and dextran: Production, properties and applications (2005), J. Chem. Technol. Biotechnol., 80, 845-860.
[Erhardt 2008a] Erhardt, F.A.; Kuegler, J.; Chakravarthula, R.R.; Joerdening, H.J. Co-Immobilization of dextransucrase and dextranase for the facilitated synthesis of isomalto-oligosaccharides: Preparation, characterization and modeling (2008), Biotechnol. Bioeng., 100, 673-683.
[Malten 2005] Malten, M.; Hollmann, R.; Deckwer, W.D.; Jahn, D. Production and secretion of recombinant Leuconostoc mesenteroides dextransucrase DsrS in Bacillus megaterium (2005), Biotechnol. Bioeng., 89, 206-218.
[Wang 2006] Wang, W.; Hollmann, R.; Deckwer, W.D. Comparative proteomic analysis of high cell density cultivations with two recombinant Bacillus megaterium strains for the production of a heterologous dextransucrase (2006), Proteome Sci., 4, 19.
[Kim 2008] Kim, M.; Day, D.F. Optimization of oligosaccharide synthesis from cellobiose by dextransucrase (2008), Appl. Biochem. Biotechnol., 148, 189-198.
[Moulis 2008] Moulis, C.; Medina, G.V.; Suwannarangsee, S.; Monsan, P.; Remaud-Simeon, M.; Potocki-Veronese, G. One-step synthesis of isomalto-oligosaccharide syrups and dextrans of controlled size using engineered dextransucrase (2008), Biocatal. Biotransform., 26, 141-151.
[Purama 2008a] Purama, R.K.; Goyal, A. Identification, effective purification and functional characterization of dextransucrase from Leuconostoc mesenteroides NRRL B-640 (2008), Biores. Technol., 99, 3635-3642.
[Nam 2008] Nam, S.H.; Ko, E.A.; Jang, S.S.; Kim, d.o..W.; Kim, S.Y.; Hwang, D.S.; Kim, D. Maximization of dextransucrase activity expressed in E. coli by mutation and its functional characterization (2008), Biotechnol. Lett., 30, 135-143.
[Zhang 2008] Zhang, H.; Hu, Y.; Zhu, C.; Zhu, B.; Wang, Y. Cloning, sequencing and expression of a dextransucrase gene (dexYG) from Leuconostoc mesenteroides (2008), Biotechnol. Lett., 30, 1441-1446.
[Suwannarangsee 2007] Suwannarangsee, S.; Moulis, C.; Potocki-Veronese, G.; Monsan, P.; Remaud-Simeon, M.; Chulalaksananukul, W. Search for a dextransucrase minimal motif involved in dextran binding (2007), FEBS Lett., 581, 4675-4680.
[Majumder 2007] Majumder, A.; Purama, R.K.; Goyal, A. An overview of purification methods of glycoside hydrolase family 70 dextransucrase (2007), Indian J. Microbiol., 47, 197-206.
[Eom 2007] Eom, H.J.; Seo, D.M.; Han, N.S. Selection of psychrotrophic Leuconostoc spp. producing highly active dextransucrase from lactate fermented vegetables (2007), Int. J. Food Microbiol., 117, 61-67.
[Ul Qader 2007] Ul Qader, S.A.; Aman, A.; Syed, N.; Bano, S.; Azhar, A. Characterization of dextransucrase immobilized on calcium alginate beads from Leuconostoc mesenteroides PCSIR-4 (2007), Ital. J. Biochem., 56, 158-162.
[Iliev 2008] Iliev, I.; Vassileva, T.; Ignatova, C.; Ivanova, I.; Haertle, T.; Monsan, P.; Chobert, J.M. Gluco-oligosaccharides synthesized by glucosyltransferases from constitutive mutants of Leuconostoc mesenteroides strain Lm 28 (2008), J. Appl. Microbiol., 104, 243-250.
[Yalin 2008] Yalin, Y.; Jin, L.; Jianhua, W.; Da, T.; Zigang, T. Expression and characterization of dextransucrase gene dsrX from Leuconostoc mesenteroides in Escherichia coli (2008), J. Biotechnol., 133, 505-512.
[Kang 2008] Kang, H.K.; Kim, Y.M.; Kim, D.M. Functional, genetic, and bioinformatic characterization of dextransucrase (DSRBCB4) gene in Leuconostoc mesenteroides B-1299CB4 (2008), J. Microbiol. Biotechnol., 18, 1050-1058.
[Lee 2008] Lee, M.S.; Cho, S.K.; Eom, H.J.; Kim, S.Y.; Kim, T.J.; Han, N.S. Optimized substrate concentrations for production of long-chain isomaltooligosaccharides using dextransucrase of Leuconostoc mesenteroides B-512F (2008), J. Microbiol. Biotechnol., 18, 1141-1145.
[Olvera 2007] Olvera, C.; Fernandez-Vazquez, J.L.; Ledezma-Candanoza, L.; Lopez-Munguia, A. Role of the C-terminal region of dextransucrase from Leuconostoc mesenteroides IBT-PQ in cell anchoring (2007), Microbiology, 153, 3994-4002.
[Zhang 2009a] Zhang, H.; Wang, Y.; Hu, X.; Zhu, H.; Wei, Z. Effect of different culture conditions for dextransucrase production in Escherichia coli using lactose as inducer (2009), Afr. J. Biotechnol., 8, 1577-1582.
[Kim 2009a] Kim, Y.M.; Kim, B.H.; Ahn, J.S.; Kim, G.E.; Jin, S.D.; Nguyen, T.H.; Kim, D. Enzymatic synthesis of alkyl glucosides using Leuconostoc mesenteroides dextransucrase (2009), Biotechnol. Lett., 31, 1433-1438.
[Robyt 2008] Robyt, J.F.; Yoon, S.H.; Mukerjea, R. Dextransucrase and the mechanism for dextran biosynthesis (2008), Carbohydr. Res., 343, 3039-3048.
[Kim 2009b] Kim, Y.; Seo, M.; Kang, H.; Atsuo, K.; Kim, D. Construction of a fusion enzyme of dextransucrase and dextranase: application for one-step synthesis of isomalto-oligosaccharides (2009), Enzyme Microb. Technol., 44, 159-164.
[Nam 2009] Nam, S.; Moon, Y.; Kang, J.; Kim, Y.; Robyt, J.; Kim, D. Synthesis, structural analysis and application of novel acarbose-fructoside using levansucrase (2009), Enzyme Microb. Technol., 45, 247-252.
[Seo 2009] Seo, E.; Kang, J.; Lee, J.; Kim, G.; Kim, G.; Kim, D. Synthesis and characterization of hydroquinone glucoside using Leuconostoc mesenteroides dextransucrase (2009), Enzyme Microb. Technol., 45, 355-360.
[Honorato 2009] Honorato, T.; Rodrigues, S. Dextransucrase stability in cashew apple juice (2009), Food Bioproc. Technol., 3, 105-110.
[Qader 2008] Qader, S.; Aman, A.; Bano, S.; Syed, N.; Azhar, A. Role of calcium ions and temperature on dextransucrase production (2008), Indian J. Biotechnol., 7, 404-406.
[Zhang 2009b] Zhang, H.; Mao, X.; Wang, Y.; Hu, X. Optimization of culture conditions for high-level expression of dextransucrase in Escherichia coli (2009), J. Food Agric. Environ., 7, 75-78.
[Purama 2009] Purama, R.; Goyal, A. Optimization of conditions of Leuconostoc mesenteroides NRRL B-640 for production of a dextransucrase and its assay (2009), J. Food Biochem., 33, 218-231.
[Ryu 2010] Ryu, H.; Jin, X.; Lee, J.; Woo, H.; Kim, Y.; Kim, G.; Seo, E.; Kang, H.; Kim, J.; Cho, D.; Kimura, A.; Kim, D. Optimal expression and characterization of a fusion enzyme having dextransucrase and dextranase activities (2010), Enzyme Microb. Technol., 47, 212-215.
[Vettori 2012] Vettori, M.; Franchetti, S.; Contiero, J. Structural characterization of a new dextran with a low degree of branching produced by Leuconostoc mesenteroides FT045B dextransucrase (2012), Carbohydr. Polym., 88, 1440-1444.
[Siddiqui 2013] Siddiqui, N.N.; Aman, A.; Qader, S.A. Mutational analysis and characterization of dextran synthesizing enzyme from wild and mutant strain of Leuconostoc mesenteroides (2013), Carbohydr. Polym., 91, 209-216.
[Purama 2010] Purama, R.K.; Agrawal, M.; Goyal, A. Stabilization of dextransucrase from Leuconostoc mesenteroides NRRL B-640 (2010), Indian J. Microbiol., 50 Suppl 1, 57-61.
[Nihira 2011] Nihira, T.; Mori, T.; Asakura, M.; Okahata, Y. Kinetic studies of dextransucrase enzyme reactions on a substrate- or enzyme-immobilized 27 MHz quartz crystal microbalance (2011), Langmuir, 27, 2107-2111.
[Kang 2013] Kang, H.K.; Ko, E.A.; Kim, J.H.; Kim, D. Molecular cloning and characterization of active truncated dextransucrase from Leuconostoc mesenteroides B-1299CB4 (2013), Bioprocess Biosyst. Eng., 36, 857-865.
[Diez-Municio 2012] Diez-Municio, M.; Herrero, M.; Jimeno, M.L.; Olano, A.; Moreno, F.J. Efficient synthesis and characterization of lactulosucrose by Leuconostoc mesenteroides B?512F dextransucrase (2012), J. Agric. Food Chem., 60, 10564-10571.
[Zhang 2013] Zhang, H.; Gan, W.; Zhang, Y.; Hu, X. Synthesis of isomalto-oligosaccharides by using recombinant dextransucrase and Hypocrea lixii dextranase (2013), J. Chem. Pharm. Res., 5, 49-57.
[Irague 2013] Irague, R.; Tarquis, L.; Andre, I.; Moulis, C.; Morel, S.; Monsan, P.; Potocki-Veronese, G.; Remaud-Simeon, M. Combinatorial engineering of dextransucrase specificity (2013), PLoS ONE, 8, e77837.
[Ghai 2015] Ghai, K.; Batta, S.; Kocher, G.; Gupta, A. Production, partial purification and kinetic characterization of dextransucrase from Leuconostoc mesenteroides in relation to dextran problem in sugarcane (2015), Sugar Tech., 17, 162-172.
[Florez Guzman 2018] Florez Guzman, G.Y.; Hurtado, G.B.; Ospina, S.A. New dextransucrase purification process of the enzyme produced by Leuconostoc mesenteroides IBUN 91.2.98 based on binding product and dextranase hydrolysis (2018), J. Biotechnol., 265, 8-14 .
[Wang 2017] Wang, C.; Zhang, H.B.; Li, M.Q.; Hu, X.Q.; Li, Y. Functional analysis of truncated and site-directed mutagenesis dextransucrases to produce different type dextrans (2017), Enzyme Microb. Technol., 102, 26-34 .
[Lan 2020] Lan, W.; Chen, S. Chemical kinetics, thermodynamics and inactivation kinetics of dextransucrase activity by ultrasound treatment (2020), React. Kinet. Mech. Catal., 129, 843-864 .